ExuR DNA-binding transcriptional repressor (Exu regulon transcriptional regulator, exuR, UniProt P0ACL2)

Organism: Escherichia coli K-12

Function
Repressor for the exu regulon that encode genes involved in hexuronate utilization. It regulates the ExuT, UxaCA and UxuRAB operons. Binds D-tagaturonate and D-fructuronate as inducers.

Reactions it takes part in
ExuR DNA-binding transcriptional repressor => ExuR DNA-binding transcriptional repressor